# La ribonucleoproteins
Organism: Homo sapiens
Source: HGNC, mainclass

Members (7):
LARP1, LARP1B, LARP4, LARP4B, LARP6, LARP7, SSB